# TMPRSS11D
Organism: Homo sapiens

Complexes listed under this subunit:
- TMPRSS11D x8 [PDB; PDB:8vis, PDB:9dpf]